benazepril
Oryctolagus cuniculus, Comparative Toxicogenomics Database, MeSH C044946

Benazepril results in increased activity of protein:
- SLC15A1 (PMID 18713951)

Interactions in context:
- benazepril inhibits the reaction [Thyroxine results in decreased expression of CACNA1C mRNA] (PMID 21545815)
- benazepril inhibits the reaction [Thyroxine results in decreased expression of CACNA1C protein] (PMID 21545815)
- benazepril inhibits the reaction [Thyroxine results in decreased expression of CACNA1D mRNA] (PMID 21545815)
- benazepril promotes the reaction [Thyroxine results in increased expression of GJA1 mRNA] (PMID 21545815)
- benazepril promotes the reaction [Thyroxine results in increased expression of GJA1 protein] (PMID 21545815)
- benazepril inhibits the reaction [Thyroxine results in decreased expression of GJA5 protein] (PMID 21545815)
- [Thyroxine co-treated with benazepril] results in increased expression of GJA5 mRNA (PMID 21545815)
- benazepril promotes the reaction [Thyroxine results in increased expression of KCNA4 mRNA] (PMID 21545815)
- [Thyroxine co-treated with benazepril] results in increased expression of KCND2 mRNA (PMID 21545815)
- [Thyroxine co-treated with benazepril] results in increased expression of KCND2 protein (PMID 21545815)
- [Thyroxine co-treated with benazepril] results in increased expression of KCND3 mRNA (PMID 21545815)
